Relations of Homo sapiens AAK1 in PhosphoSitePlus, through Pathway Commons

AAK1 changes the state of AP2M1 [PMID 11516654, 11877457, 11877461, 14617351, 16498080, 17494869 and 21 more].
AAK1 controls phosphorylation of AP2M1 [PMID 11877457, 16498080, 18158287, 18691976, 19664994, 19690332 and 17 more]; NUMB [PMID 18657069].
AAK1 has its phosphorylation controlled by CDK1 [PMID 16964243, 18220336, 18234856, 18669648, 18691976, 19276368 and 16 more].